Trf: innate immunity interactions
Curated in InnateDB. Organism: Mus musculus.

- Gm10284 physically interacts with Trf (physical interaction). coimmunoprecipitation, macrophage, ascites, PMID 17121833; fluorescent resonance energy transfer, macrophage, ascites, PMID 17121833